OptFlux repository model iSO783: Methionine Metabolism
Organism: Shewanella oneidensis MR-1
16 reactions and 11 genes.

reaction | equation | compartment | EC | gene rule | PMID
adenosylhomocysteine nucleosidase | S Adenosyl L homocysteine + H2O => Adenine + S Ribosyl L homocysteine | cytosol | 3.2.2.9 | SO1322 or SO3705 | -
S ribosylhomocysteine cleavage enzyme | S Ribosyl L homocysteine => 4 5 dihydroxy 2 3 pentanedione + L Homocysteine | cytosol | 4.4.1.21 | SO1101 | -
methionine synthase | 5 Methyltetrahydrofolate + L Homocysteine => H + L Methionine + 5 6 7 8 Tetrahydrofolate | cytosol | 2.1.1.13 | SO0818 or SO1030 | -
methionine adenosyltransferase | ATP + H2O + L Methionine => S Adenosyl L methionine + Phosphate + Diphosphate | cytosol | 2.5.1.6 | SO0929 | -
methionine g lyase | H2O + L Methionine => 2 Oxobutanoate + Methanethiol + Ammonium | cytosol | 4.4.1.11 | SO1812 | -
O acetylhomoserine thiol lyase | O Acetyl L homoserine + Methanethiol => Acetate + H + L Methionine | cytosol | 4.2.99.10 | SO1095 | -
Methionyl tRNA synthetase | ATP + L Methionine + tRNA Met HOX => AMP + L Methionyl tRNA Met + Diphosphate | cytosol | 6.1.1.10 | SO2619 | -
O acetylhomoserine thiol lyase | O Acetyl L homoserine + Hydrogen sulfide => Acetate + L Homocysteine | cytosol | 4.2.99.8 | SO1095 | -
homoserine O succinyltransferase | L Homoserine + Succinyl CoA => CoA + O Succinyl L homoserine | cytosol | 2.3.1.46 | SO1676 | -
O succinylhomoserine lyase L cysteine | L Cysteine + O Succinyl L homoserine => L Cystathionine + H + Succinate | cytosol | 4.2.99.9 | SO4056 | -
5 methylthioribose kinase | 5 Methylthio D ribose + ATP => 5 Methylthio 5 deoxy D ribose 1 phosphate + ADP + H | cytosol | 2.7.1.100 | - | -
5 methylthioribose 1 phosphate isomerase | 5 Methylthio 5 deoxy D ribose 1 phosphate <=> 5 Methylthio 5 deoxy D ribulose 1 phosphate | cytosol | 5.3.1.23 | - | -
5 Methylthio 5 deoxy D ribulose 1 phosphate dehydratase | 5 Methylthio 5 deoxy D ribulose 1 phosphate => 2 3 diketo5 methylthio 1 phosphopentane + H2O | cytosol | 4.2.1.109 | - | -
2 3 diketo 5 methylthio 1 phosphopentane degradation reaction | 2 3 diketo5 methylthio 1 phosphopentane + H2O + O2 => 2 keto 4 methylthiobutyrate + Formate + 2 H + Phosphate | cytosol | - | - | -
2 keto 4 methylthiobutyrate transamination | 2 keto 4 methylthiobutyrate + L Glutamate => 2 Oxoglutarate + L Methionine | cytosol | 2.6.1.5, 2.6.1.57 | - | -
2 3 diketo 5 methylthio 1 phosphopentane degradation reaction | 2 3 diketo5 methylthio 1 phosphopentane + 3 H2O => 2 keto 4 methylthiobutyrate + Formate + 6 H + Phosphate | cytosol | - | - | -